# thioredoxin domain-containing protein 8
KEGG ortholog K25699
Symbol: TXNDC8, SPTRX3

Genes in model organisms
  Homo sapiens (human): TXNDC8
  Rattus norvegicus (rat): Txndc8
